Equation: a 2'-deoxyribonucleoside 5'-diphosphate + ATP = a 2'-deoxyribonucleoside 5'-triphosphate + ADP
Left side:
- a 2'-deoxyribonucleoside 5'-diphosphate [2'-deoxyribonucleoside 5'-diphosphate(3−)]: CHEBI:73316; formula C5H8O9P2R, charge -3; SMILES *[C@H]1C[C@H](O)[C@@H](COP(=O)([O-])OP(=O)([O-])[O-])O1
- ATP [ATP(4−)]: CHEBI:30616; formula C10H12N5O13P3, charge -4; SMILES Nc1ncnc2c1ncn2[C@@H]1O[C@H](COP(=O)([O-])OP(=O)([O-])OP(=O)([O-])[O-])[C@@H](O)[C@H]1O
Right side:
- a 2'-deoxyribonucleoside 5'-triphosphate [2'-deoxyribonucleoside 5'-triphosphate(4−)]: CHEBI:61560; formula C5H8O12P3R, charge -4; SMILES *[C@H]1C[C@H](O)[C@@H](COP(=O)([O-])OP(=O)([O-])OP(=O)([O-])[O-])O1
- ADP [ADP(3−)]: CHEBI:456216; formula C10H12N5O10P2, charge -3; SMILES Nc1ncnc2c1ncn2[C@@H]1O[C@H](COP(=O)([O-])OP(=O)([O-])[O-])[C@@H](O)[C@H]1O
Reaction SMILES (left to right): *[C@H]1C[C@H](O)[C@@H](COP(=O)([O-])OP(=O)([O-])[O-])O1.NC1=NC=NC2=C1N=CN2[C@@H]1O[C@H](COP(=O)([O-])OP(=O)([O-])OP(=O)([O-])[O-])[C@@H](O)[C@H]1O>>*[C@H]1C[C@H](O)[C@@H](COP(=O)([O-])OP(=O)([O-])OP(=O)([O-])[O-])O1.NC1=NC=NC2=C1N=CN2[C@@H]1O[C@H](COP(=O)([O-])OP(=O)([O-])[O-])[C@@H](O)[C@H]1O
Status: approved, chemically balanced.
General form of 6 reaction(s):
- dADP + ATP = dATP + ADP (RHEA:27674)
- dCDP + ATP = dCTP + ADP (RHEA:27678)
- dTDP + ATP = dTTP + ADP (RHEA:27682)
- dGDP + ATP = dGTP + ADP (RHEA:27690)
- dUDP + ATP = dUTP + ADP (RHEA:28582)
- dIDP + ATP = dITP + ADP (RHEA:30939)

Enzymes curated in Swiss-Prot (779 proteins, 712 organisms):
- Bos taurus (Bovine): Ak5 (A4IFD0; by similarity); AK1 (P00570; by similarity); NME1 (P52175; physiological direction left-to-right; experimental; PMID:9760230); AK4 (Q0VCP1; by similarity); CMPK1 (Q2KIW9; by sequence model); NME2 (Q3T0Q4; physiological direction left-to-right; by similarity)
- Columba livia (Rock dove): NME4 (P87355; physiological direction left-to-right; experimental; PMID:9305928); (Q90380)
- Drosophila melanogaster (Fruit fly): awd (P08879; experimental; PMID:1320004)
- Escherichia coli (strain K12): ndk (P0A763; experimental; PMID:7730286)
- Homo sapiens (Human): NME4 (O00746; physiological direction left-to-right; experimental; PMID:10799505, PMID:16313181, PMID:18635542, PMID:23150663); NME6 (O75414; by sequence model); AK1 (P00568; experimental; PMID:23416111); NME1 (P15531; physiological direction left-to-right; experimental; PMID:14960567, PMID:16313181, PMID:33903070); NME2 (P22392; physiological direction left-to-right; experimental; PMID:11121025, PMID:16313181, PMID:25679041); AK4 (P27144; experimental; PMID:23416111); CMPK1 (P30085; by sequence model); NME3 (Q13232; physiological direction left-to-right; experimental; PMID:11277919); CMPK2 (Q5EBM0; experimental; PMID:23416111); AK7 (Q96M32; experimental; PMID:23416111); AK8 (Q96MA6; experimental; PMID:21080915, PMID:23416111); AK5 (Q9Y6K8; experimental; PMID:23416111)
- Mus musculus (Mouse): Nme6 (O88425; by sequence model); Nme1 (P15532; physiological direction left-to-right; by similarity); Nme2 (Q01768; physiological direction left-to-right; by similarity); Ak8 (Q32M07; by similarity); Cmpk2 (Q3U5Q7); Ak5 (Q920P5; by similarity); Ak7 (Q9D2H2; by similarity); Cmpk1 (Q9DBP5; by sequence model); Ak1 (Q9R0Y5; by similarity); Ak4 (Q9WUR9; by similarity); Nme4 (Q9WV84; physiological direction left-to-right; by similarity); Nme3 (Q9WV85; physiological direction left-to-right; experimental; PMID:22438820)
- Mycolicibacterium smegmatis (strain ATCC 700084 / mc(2)155) (Mycobacterium smegmatis): ndk (O85501; experimental; PMID:22888372)
- Pseudomonas aeruginosa (strain ATCC 15692 / DSM 22644 / CIP 104116 / JCM 14847 / LMG 12228 / 1C / PRS 101 / PAO1): ndk (Q59636; experimental; PMID:8606147, PMID:8955392)
- Saccharomyces cerevisiae (strain ATCC 204508 / S288c) (Baker's yeast): YNK1 (P36010; experimental; PMID:1659321, PMID:16957983, PMID:5793714)
- Zea mays (Maize): ndpk1 (B4FK49; experimental; PMID:25679041)
- Acanthamoeba polyphaga mimivirus (APMV): NDK (Q5UQL3; by sequence model)
- Acaryochloris marina (strain MBIC 11017): ndk (B0C4I0; by sequence model)
- Acetivibrio thermocellus (strain ATCC 27405 / DSM 1237 / JCM 9322 / NBRC 103400 / NCIMB 10682 / NRRL B-4536 / VPI 7372) (Clostridium thermocellum): ndk (A3DDC2; by sequence model)
- Acidiphilium cryptum (strain JF-5): ndk (A5FY40; by sequence model)
- Acidithiobacillus ferrooxidans (strain ATCC 23270 / DSM 14882 / CIP 104768 / NCIMB 8455) (Ferrobacillus ferrooxidans (strain ATCC 23270)): ndk (B7JC26; by sequence model)
- Acidithiobacillus ferrooxidans (strain ATCC 53993 / BNL-5-31) (Leptospirillum ferrooxidans (ATCC 53993)): ndk (B5EJE9; by sequence model)
- Acidovorax ebreus (strain TPSY) (Diaphorobacter sp. (strain TPSY)): ndk (B9MFX2; by sequence model)
- Acidovorax sp. (strain JS42): ndk (A1W573; by sequence model)
- Acinetobacter baumannii (strain AB0057): ndk (B7I5G3; by sequence model)
- Acinetobacter baumannii (strain AB307-0294): ndk (B7H073; by sequence model)
- Acinetobacter baumannii (strain ACICU): ndk (B2I3E1; by sequence model)
- Acinetobacter baumannii (strain ATCC 17978 / DSM 105126 / CIP 53.77 / LMG 1025 / NCDC KC755 / 5377): ndk (A3M207; by sequence model)
- Acinetobacter baumannii (strain AYE): ndk (B0V4U1; by sequence model)
- Acinetobacter baumannii (strain SDF): ndk (B0VKS3; by sequence model)
- Acinetobacter baylyi (strain ATCC 33305 / BD413 / ADP1): ndk (Q6FEM7; by sequence model)
- Actinobacillus pleuropneumoniae serotype 3 (strain JL03): ndk (B0BTA1; by sequence model)
- Actinobacillus pleuropneumoniae serotype 5b (strain L20): ndk (A3MZ69; by sequence model)
- Actinobacillus pleuropneumoniae serotype 7 (strain AP76): ndk (B3H0J6; by sequence model)
- Actinobacillus succinogenes (strain ATCC 55618 / DSM 22257 / CCUG 43843 / 130Z): ndk (A6VMK7; by sequence model)
- Aeromonas hydrophila subsp. hydrophila (strain ATCC 7966 / DSM 30187 / BCRC 13018 / CCUG 14551 / JCM 1027 / KCTC 2358 / NCIMB 9240 / NCTC 8049): ndk (A0KJ40; by sequence model)
- Aeromonas salmonicida (strain A449): ndk (A4SP05; by sequence model)
- Aeropyrum pernix (strain ATCC 700893 / DSM 11879 / JCM 9820 / NBRC 100138 / K1): ndk (Q9Y9B0; by sequence model)
- Afipia carboxidovorans (strain ATCC 49405 / DSM 1227 / KCTC 32145 / OM5) (Oligotropha carboxidovorans): ndk (B6JGK9; by sequence model)
- Agrobacterium fabrum (strain C58 / ATCC 33970) (Agrobacterium tumefaciens (strain C58)): ndk (Q8UGB6; by sequence model)
- Albidiferax ferrireducens (strain ATCC BAA-621 / DSM 15236 / T118) (Rhodoferax ferrireducens): ndk (Q21W24; by sequence model)
- Alcanivorax borkumensis (strain ATCC 700651 / DSM 11573 / NCIMB 13689 / SK2): ndk (Q0VND6; by sequence model)
- Aliarcobacter butzleri (strain RM4018) (Arcobacter butzleri): ndk (A8ERJ2; by sequence model)
- Aliivibrio fischeri (strain ATCC 700601 / ES114) (Vibrio fischeri): ndk (Q5E776; by sequence model)
- Aliivibrio fischeri (strain MJ11) (Vibrio fischeri): ndk (B5FAW8; by sequence model)
- Aliivibrio salmonicida (strain LFI1238) (Vibrio salmonicida (strain LFI1238)): ndk (B6EGY3; by sequence model)
- Alkalilimnicola ehrlichii (strain ATCC BAA-1101 / DSM 17681 / MLHE-1): ndk (Q0A990; by sequence model)
- Alteromonas mediterranea (strain DSM 17117 / CIP 110805 / LMG 28347 / Deep ecotype): ndk (B4RVH4; by sequence model)
- Anaeromyxobacter dehalogenans (strain 2CP-C): ndk (Q2IIB9; by sequence model)
- Anaeromyxobacter dehalogenans (strain ATCC BAA-258 / DSM 21875 / 2CP-1): ndk (B8JAD8; by sequence model)
- Anaeromyxobacter sp. (strain Fw109-5): ndk (A7HCD8; by sequence model)
- Anaeromyxobacter sp. (strain K): ndk (B4UDP2; by sequence model)
- Anaplasma marginale (strain Florida): ndk (B9KGY6; by sequence model)
- Anaplasma marginale (strain St. Maries): ndk (Q5P9P7; by sequence model)
- Anaplasma phagocytophilum (strain HZ): ndk (Q2GIQ3; by sequence model)
- Aquifex aeolicus (strain VF5): ndk (O67528; by sequence model)
- Arabidopsis thaliana (Mouse-ear cress): NDPK3 (O49203); NDPK2 (O64903); NDK1 (P39207); At1g17410 (Q6NLG3); NDK4 (Q8LAH8)
- Archaeoglobus fulgidus (strain ATCC 49558 / DSM 4304 / JCM 9628 / NBRC 100126 / VC-16): ndk (O29491; by sequence model)
- Aromatoleum aromaticum (strain DSM 19018 / LMG 30748 / EbN1) (Azoarcus sp. (strain EbN1)): ndk (Q5P7A9; by sequence model)
- Aspergillus fumigatus (strain ATCC MYA-4609 / CBS 101355 / FGSC A1100 / Af293) (Neosartorya fumigata): ndk1 (Q7Z8P9)
- Aspergillus nidulans (strain FGSC A4 / ATCC 38163 / CBS 112.46 / NRRL 194 / M139) (Emericella nidulans): swoH (Q8TFN0)
- Azoarcus olearius: ndk (A1K3Y5; by sequence model)
- Azorhizobium caulinodans (strain ATCC 43989 / DSM 5975 / JCM 20966 / LMG 6465 / NBRC 14845 / NCIMB 13405 / ORS 571): ndk (A8HS90; by sequence model)
- Azotobacter vinelandii (strain DJ / ATCC BAA-1303): ndk (C1DE61; by sequence model)
- Bacillus anthracis: ndk (Q81SV8; by sequence model)
- Bacillus cereus (strain ATCC 10987 / NRS 248): ndk (Q73AY0; by sequence model)
- Bacillus cereus (strain ATCC 14579 / DSM 31 / CCUG 7414 / JCM 2152 / NBRC 15305 / NCIMB 9373 / NCTC 2599 / NRRL B-3711): ndk (Q81FQ4; by sequence model)
- Bacillus cereus (strain ZK / E33L): ndk (Q63DL7; by sequence model)
- Bacillus licheniformis (strain ATCC 14580 / DSM 13 / JCM 2505 / CCUG 7422 / NBRC 12200 / NCIMB 9375 / NCTC 10341 / NRRL NRS-1264 / Gibson 46): ndk (Q65I26; by sequence model)
- Bacillus subtilis (strain 168): ndk (P31103; by sequence model)
- Bacillus thuringiensis subsp. konkukian (strain 97-27): ndk (Q6HL40; by sequence model)
- Bartonella bacilliformis (strain ATCC 35685 / KC583 / Herrer 020/F12,63): ndk (A1US76; by sequence model)
- Bartonella henselae (strain ATCC 49882 / DSM 28221 / CCUG 30454 / Houston 1) (Rochalimaea henselae): ndk (Q6G426; by sequence model)
- Bartonella quintana (strain Toulouse) (Rochalimaea quintana): ndk (Q6G043; by sequence model)
- Bartonella tribocorum (strain DSM 28219 / CCUG 45778 / CIP 105476 / IBS 506): ndk (A9IS02; by sequence model)
- Baumannia cicadellinicola subsp. Homalodisca coagulata: ndk (Q1LU78; by sequence model)
- Bdellovibrio bacteriovorus (strain ATCC 15356 / DSM 50701 / NCIMB 9529 / HD100): ndk (Q6MGU4; by sequence model)
- Beijerinckia indica subsp. indica (strain ATCC 9039 / DSM 1715 / NCIMB 8712): ndk (B2II88; by sequence model)
- Bordetella avium (strain 197N): ndk (Q2KY86; by sequence model)
- Bordetella bronchiseptica (strain ATCC BAA-588 / NCTC 13252 / RB50) (Alcaligenes bronchisepticus): ndk (Q7WHM7; by sequence model)
- Bordetella parapertussis (strain 12822 / ATCC BAA-587 / NCTC 13253): ndk (Q7W6P4; by sequence model)
- Bordetella pertussis (strain Tohama I / ATCC BAA-589 / NCTC 13251): ndk (Q7VWK7; by sequence model)
- Bordetella petrii (strain ATCC BAA-461 / DSM 12804 / CCUG 43448 / CIP 107267 / Se-1111R): ndk (A9IK55; by sequence model)
- Borreliella burgdorferi (strain ATCC 35210 / DSM 4680 / CIP 102532 / B31) (Borrelia burgdorferi): ndk (O51419)
- Bradyrhizobium diazoefficiens (strain JCM 10833 / BCRC 13528 / IAM 13628 / NBRC 14792 / USDA 110): ndk (Q89MS3; by sequence model)
- Bradyrhizobium sp. (strain BTAi1 / ATCC BAA-1182): ndk (A5EIC0; by sequence model)
- Bradyrhizobium sp. (strain ORS 278): ndk (A4YTA2; by sequence model)
- Brevibacillus brevis (strain 47 / JCM 6285 / NBRC 100599): ndk (C0ZCD6; by sequence model)
- Brucella abortus (strain 2308): ndk (Q2YN40; by sequence model)
- Brucella abortus (strain S19): ndk (B2S4V2; by sequence model)
- Brucella abortus biovar 1 (strain 9-941): ndk (Q57E46; by sequence model)
- Brucella anthropi (strain ATCC 49188 / DSM 6882 / CCUG 24695 / JCM 21032 / LMG 3331 / NBRC 15819 / NCTC 12168 / Alc 37) (Ochrobactrum anthropi): ndk (A6X253; by sequence model)
- Brucella canis (strain ATCC 23365 / NCTC 10854 / RM-666): ndk (A9MA67; by sequence model)
- Brucella melitensis biotype 1 (strain ATCC 23456 / CCUG 17765 / NCTC 10094 / 16M): ndk (Q8YGA4; by sequence model)
- Brucella melitensis biotype 2 (strain ATCC 23457): ndk (C0RI35; by sequence model)
- Brucella ovis (strain ATCC 25840 / 63/290 / NCTC 10512): ndk (A5VPM8; by sequence model)
- Brucella suis (strain ATCC 23445 / NCTC 10510): ndk (B0CL18; by sequence model)
- Brucella suis biovar 1 (strain 1330): ndk (Q8G1L9; by sequence model)
- Brugia malayi (Filarial nematode worm): NDK (P48817)
- Burkholderia ambifaria (strain ATCC BAA-244 / DSM 16087 / CCUG 44356 / LMG 19182 / AMMD) (Burkholderia cepacia (strain AMMD)): ndk (Q0BEW4; by sequence model)
- Burkholderia ambifaria (strain MC40-6): ndk (B1YR47; by sequence model)
- Burkholderia cenocepacia (strain ATCC BAA-245 / DSM 16553 / LMG 16656 / NCTC 13227 / J2315 / CF5610) (Burkholderia cepacia (strain J2315)): ndk (B4EAX2; by sequence model)
- Burkholderia cenocepacia (strain HI2424): ndk (A0K7T9; by sequence model)
- Burkholderia lata (strain ATCC 17760 / DSM 23089 / LMG 22485 / NCIMB 9086 / R18194 / 383): ndk (Q39FQ6; by sequence model)
- Burkholderia mallei (strain ATCC 23344): ndk (Q62JW1; by sequence model)
- Burkholderia mallei (strain NCTC 10229): ndk (A2S299; by sequence model)
- Burkholderia mallei (strain NCTC 10247): ndk (A3MK78; by sequence model)
- Burkholderia mallei (strain SAVP1): ndk (A1V4K4; by sequence model)
- Burkholderia multivorans (strain ATCC 17616 / 249): ndk (A9AGZ3; by sequence model)
- Burkholderia orbicola (strain AU 1054): ndk (Q1BGX7; by sequence model)
- Burkholderia orbicola (strain MC0-3): ndk (B1JT95; by sequence model)
- Burkholderia pseudomallei (strain 1106a): ndk (A3NVX4; by sequence model)
- Burkholderia pseudomallei (strain 1710b): ndk (Q3JRQ0; by sequence model)
- Burkholderia pseudomallei (strain 668): ndk (A3NA57; by sequence model)
- Burkholderia pseudomallei (strain K96243): ndk (Q63UT6; by sequence model)
- Burkholderia thailandensis (strain ATCC 700388 / DSM 13276 / CCUG 48851 / CIP 106301 / E264): ndk (Q2SWE7; by sequence model)
- Burkholderia vietnamiensis (strain G4 / LMG 22486) (Burkholderia cepacia (strain R1808)): ndk (A4JEP3; by sequence model)
- Caldanaerobacter subterraneus subsp. tengcongensis (strain DSM 15242 / JCM 11007 / NBRC 100824 / MB4) (Thermoanaerobacter tengcongensis): ndk (Q8RBR5; by sequence model)
- Campylobacter concisus (strain 13826): ndk (A7ZC05; by sequence model)
- Campylobacter curvus (strain 525.92): ndk (A7H051; by sequence model)
- Campylobacter fetus subsp. fetus (strain 82-40): ndk (A0RMK4; by sequence model)
- Campylobacter hominis (strain ATCC BAA-381 / DSM 21671 / CCUG 45161 / LMG 19568 / NCTC 13146 / CH001A): ndk (A7I3D2; by sequence model)
- Campylobacter jejuni (strain RM1221): ndk (Q5HWD9; by sequence model)
- Campylobacter jejuni subsp. doylei (strain ATCC BAA-1458 / RM4099 / 269.97): ndk (A7H537; by sequence model)
- Campylobacter jejuni subsp. jejuni serotype O:2 (strain ATCC 700819 / NCTC 11168): ndk (Q9PIG7; by sequence model)
- Campylobacter jejuni subsp. jejuni serotype O:23/36 (strain 81-176): ndk (A1VY51; by sequence model)
- Campylobacter jejuni subsp. jejuni serotype O:6 (strain 81116 / NCTC 11828): ndk (A8FKC1; by sequence model)
- Campylobacter lari (strain RM2100 / D67 / ATCC BAA-1060): ndk (B9KDL1; by sequence model)
- Candida albicans (Yeast): NDK1 (Q9UR66; by sequence model)
- Canis lupus familiaris (Dog) (Canis familiaris): NME2 (Q50KA8; physiological direction left-to-right; by similarity); NME1 (Q50KA9; physiological direction left-to-right; by similarity)
- Capsicum annuum (Capsicum pepper): (Q9M7P6)
- Carboxydothermus hydrogenoformans (strain ATCC BAA-161 / DSM 6008 / Z-2901): ndk (Q3AFJ7; by sequence model)
- Caulobacter sp. (strain K31): ndk (B0SWN7; by sequence model)
- Caulobacter vibrioides (strain ATCC 19089 / CIP 103742 / CB 15) (Caulobacter crescentus): ndk (Q9A7M2; by sequence model)
- Caulobacter vibrioides (strain NA1000 / CB15N) (Caulobacter crescentus): ndk (B8GW43; by sequence model)
- Cellvibrio japonicus (strain Ueda107) (Pseudomonas fluorescens subsp. cellulosa): ndk (B3PDL7; by sequence model)
- Cereibacter sphaeroides (strain ATCC 17023 / DSM 158 / JCM 6121 / CCUG 31486 / LMG 2827 / NBRC 12203 / NCIMB 8253 / ATH 2.4.1.) (Rhodobacter sphaeroides): ndk (Q3J2D0; by sequence model)
- Cereibacter sphaeroides (strain ATCC 17025 / ATH 2.4.3) (Rhodobacter sphaeroides): ndk (A4WRL4; by sequence model)
- Cereibacter sphaeroides (strain ATCC 17029 / ATH 2.4.9) (Rhodobacter sphaeroides): ndk (A3PJY2; by sequence model)
- Cereibacter sphaeroides (strain KD131 / KCTC 12085) (Rhodobacter sphaeroides): ndk (B9KSS4; by sequence model)
- Chelativorans sp. (strain BNC1): ndk (Q11GV3; by sequence model)
- Chlamydia abortus (strain DSM 27085 / S26/3) (Chlamydophila abortus): ndk (Q5L6Z2; by sequence model)
- Chlamydia caviae (strain ATCC VR-813 / DSM 19441 / 03DC25 / GPIC) (Chlamydophila caviae): ndk (Q824M4; by sequence model)
- Chlamydia felis (strain Fe/C-56) (Chlamydophila felis): ndk (Q252Y1; by sequence model)
- Chlamydia muridarum (strain MoPn / Nigg): ndk (Q9PJP1; by sequence model)
- Chlamydia pneumoniae (Chlamydophila pneumoniae): ndk (Q9Z7T5; by sequence model)
- Chlamydia trachomatis serovar A (strain ATCC VR-571B / DSM 19440 / HAR-13): ndk (Q3KLJ7; by sequence model)
- Chlamydia trachomatis serovar D (strain ATCC VR-885 / DSM 19411 / UW-3/Cx): ndk (O84508; by sequence model)
- Chlamydia trachomatis serovar L2 (strain ATCC VR-902B / DSM 19102 / 434/Bu): ndk (B0B874; by sequence model)
- Chlamydia trachomatis serovar L2b (strain UCH-1/proctitis): ndk (B0BCD9; by sequence model)
- Chlorobaculum parvum (strain DSM 263 / NCIMB 8327) (Chlorobium vibrioforme subsp. thiosulfatophilum): ndk (B3QR32; by sequence model)
- Chlorobaculum tepidum (strain ATCC 49652 / DSM 12025 / NBRC 103806 / TLS) (Chlorobium tepidum): ndk (Q8KAZ6; by sequence model)
- Chlorobium chlorochromatii (strain CaD3): ndk (Q3AU43; by sequence model)
- Chlorobium limicola (strain DSM 245 / NBRC 103803 / 6330): ndk (B3EGU1; by sequence model)
- Chlorobium luteolum (strain DSM 273 / BCRC 81028 / 2530) (Pelodictyon luteolum): ndk (Q3B6B4; by sequence model)
- Chlorobium phaeobacteroides (strain BS1): ndk (B3ENQ2; by sequence model)
- Chlorobium phaeobacteroides (strain DSM 266 / SMG 266 / 2430): ndk (A1BIX9; by sequence model)
- Chloroflexus aggregans (strain MD-66 / DSM 9485): ndk (B8G5H0; by sequence model)
- Chloroflexus aurantiacus (strain ATCC 29364 / DSM 637 / Y-400-fl): ndk (B9LKC5; by sequence model)
- Chloroflexus aurantiacus (strain ATCC 29366 / DSM 635 / J-10-fl): ndk (A9WFJ8; by sequence model)
- Chloroherpeton thalassium (strain ATCC 35110 / GB-78): ndk (B3QRV1; by sequence model)
- Christiangramia forsetii (strain DSM 17595 / CGMCC 1.15422 / KT0803) (Gramella forsetii): ndk (A0LZH1; by sequence model)
- Chromobacterium violaceum (strain ATCC 12472 / DSM 30191 / JCM 1249 / CCUG 213 / NBRC 12614 / NCIMB 9131 / NCTC 9757 / MK): ndk (Q7NS84; by sequence model)
- Chromohalobacter israelensis (strain ATCC BAA-138 / DSM 3043 / CIP 106854 / NCIMB 13768 / 1H11) (Chromohalobacter salexigens): ndk (Q1QTL2; by sequence model)
- Citrifermentans bemidjiense (strain ATCC BAA-1014 / DSM 16622 / JCM 12645 / Bem) (Geobacter bemidjiensis): ndk (B5E9D0; by sequence model)
- Citrobacter koseri (strain ATCC BAA-895 / CDC 4225-83 / SGSC4696): ndk (A8AD67; by sequence model)
- Clostridium perfringens (strain 13 / Type A): ndk (Q8XIZ1; by sequence model)
- Clostridium perfringens (strain ATCC 13124 / DSM 756 / JCM 1290 / NCIMB 6125 / NCTC 8237 / Type A): ndk (Q0TNY9; by sequence model)
- Clostridium perfringens (strain SM101 / Type A): ndk (Q0SRK8; by sequence model)
- Colwellia psychrerythraea (strain 34H / ATCC BAA-681) (Vibrio psychroerythus): ndk (Q47WB6; by sequence model)
- Corynebacterium diphtheriae (strain ATCC 700971 / NCTC 13129 / Biotype gravis): ndk (Q6NFV3; by sequence model)
- Corynebacterium efficiens (strain DSM 44549 / YS-314 / AJ 12310 / JCM 11189 / NBRC 100395): ndk (Q8FN70; by sequence model)
- Corynebacterium glutamicum (strain ATCC 13032 / DSM 20300 / JCM 1318 / BCRC 11384 / CCUG 27702 / LMG 3730 / NBRC 12168 / NCIMB 10025 / NRRL B-2784 / 534): ndk (Q8NN43; by sequence model)
- Corynebacterium glutamicum (strain R): ndk (A4QG90; by sequence model)
- Corynebacterium jeikeium (strain K411): ndk (Q4JWU4; by sequence model)
- Corynebacterium urealyticum (strain ATCC 43042 / DSM 7109): ndk (B1VGM4; by sequence model)
- Coxiella burnetii (strain CbuG_Q212) (Coxiella burnetii (strain Q212)): ndk (B6IZM3; by sequence model)
- Coxiella burnetii (strain CbuK_Q154) (Coxiella burnetii (strain Q154)): ndk (B6J7R3; by sequence model)
- Coxiella burnetii (strain Dugway 5J108-111): ndk (A9KFV6; by sequence model)
- Coxiella burnetii (strain RSA 331 / Henzerling II): ndk (A9NDW8; by sequence model)
- Coxiella burnetii (strain RSA 493 / Nine Mile phase I): ndk (Q83C71; by sequence model)
- Crocosphaera subtropica (strain ATCC 51142 / BH68) (Cyanothece sp. (strain ATCC 51142)): ndk (B1WQB7; by sequence model)
- Cronobacter sakazakii (strain ATCC BAA-894) (Enterobacter sakazakii): ndk (A7MGV2; by sequence model)
- Cupriavidus metallidurans (strain ATCC 43123 / DSM 2839 / NBRC 102507 / CH34) (Ralstonia metallidurans): ndk (Q1LLI7; by sequence model)
- Cupriavidus necator (strain ATCC 17699 / DSM 428 / KCTC 22496 / NCIMB 10442 / H16 / Stanier 337) (Ralstonia eutropha): ndk (Q0K958; by sequence model)
- Cupriavidus pinatubonensis (strain JMP 134 / LMG 1197) (Cupriavidus necator (strain JMP 134)): ndk (Q46ZH9; by sequence model)
- Cupriavidus taiwanensis (strain DSM 17343 / BCRC 17206 / CCUG 44338 / CIP 107171 / LMG 19424 / R1) (Ralstonia taiwanensis (strain LMG 19424)): ndk (B3R1K6; by sequence model)
- Cutibacterium acnes (strain DSM 16379 / KPA171202) (Propionibacterium acnes): ndk (Q6A9I7; by sequence model)
- Cyanothece sp. (strain PCC 7425 / ATCC 29141): ndk (B8HUM7; by sequence model)
- Cyprinus carpio (Common carp): ak1 (P12115; by similarity)
- Danio rerio (Zebrafish) (Brachydanio rerio): ak8 (Q502L7; by similarity); nme6 (Q6DI51; by sequence model); cmpk (Q7ZWE9; by sequence model); nme3 (Q9PTF3; physiological direction left-to-right; by similarity)
- Dechloromonas aromatica (strain RCB): ndk (Q47BR2; by sequence model)
- Dehalococcoides mccartyi (strain ATCC BAA-2100 / JCM 16839 / KCTC 5957 / BAV1): ndk (A5FS65; by sequence model)
- Dehalococcoides mccartyi (strain ATCC BAA-2266 / KCTC 15142 / 195) (Dehalococcoides ethenogenes (strain 195)): ndk (Q3Z9G0; by sequence model)
- Dehalococcoides mccartyi (strain CBDB1): ndk (Q3ZZF6; by sequence model)
- Deinococcus deserti (strain DSM 17065 / CIP 109153 / LMG 22923 / VCD115): ndk (C1D1C3; by sequence model)
- Deinococcus geothermalis (strain DSM 11300 / CIP 105573 / AG-3a): ndk (Q1IXQ0; by sequence model)
- Deinococcus radiodurans (strain ATCC 13939 / DSM 20539 / JCM 16871 / CCUG 27074 / LMG 4051 / NBRC 15346 / NCIMB 9279 / VKM B-1422 / R1): ndk (Q9RRJ1; by sequence model)
- Delftia acidovorans (strain DSM 14801 / SPH-1): ndk (A9BMV7; by sequence model)
- Desulfatibacillum aliphaticivorans: ndk (B8FH11; by sequence model)
- Desulfitobacterium hafniense (strain DSM 10664 / DCB-2): ndk (B8FZD1; by sequence model)
- Desulfitobacterium hafniense (strain Y51): ndk (Q251Q1; by sequence model)
- Desulforamulus reducens (strain ATCC BAA-1160 / DSM 100696 / MI-1) (Desulfotomaculum reducens): ndk (A4J0S4; by sequence model)
- Desulforapulum autotrophicum (strain ATCC 43914 / DSM 3382 / VKM B-1955 / HRM2) (Desulfobacterium autotrophicum): ndk (C0QBA3; by sequence model)
- Desulforudis audaxviator (strain MP104C): ndk (B1I1P4; by sequence model)
- Desulfosudis oleivorans (strain DSM 6200 / JCM 39069 / Hxd3) (Desulfococcus oleovorans): ndk (A8ZWU7; by sequence model)
- Desulfotalea psychrophila (strain LSv54 / DSM 12343): ndk (Q6ALU8; by sequence model)
- Desulfovibrio desulfuricans (strain ATCC 27774 / DSM 6949 / MB): ndk (B8IZ74; by sequence model)
- Dictyostelium discoideum (Social amoeba): ndkC-1 (P22887); ndkM (P34093); DDB_G0292928 (Q54CG9)
- Dinoroseobacter shibae (strain DSM 16493 / NCIMB 14021 / DFL 12): ndk (A8LIX8; by sequence model)
- Drosophila yakuba (Fruit fly): awd (Q6XI71; by similarity)
- Ectopseudomonas mendocina (strain ymp) (Pseudomonas mendocina): ndk (A4XY36; by sequence model)
- Edwardsiella ictaluri (strain 93-146): ndk (C5BET5; by sequence model)
- Ehrlichia canis (strain Jake): ndk (Q3YQT1; by sequence model)
- Ehrlichia chaffeensis (strain ATCC CRL-10679 / Arkansas): ndk (Q2GF82; by sequence model)
- Ehrlichia ruminantium (strain Gardel): ndk (Q5FGN1; by sequence model)
- Ehrlichia ruminantium (strain Welgevonden): ndk (Q5HA25; by sequence model)
- Ehrlichia sennetsu (strain ATCC VR-367 / Miyayama) (Neorickettsia sennetsu): ndk (Q2GDK4; by sequence model)
- Encephalitozoon cuniculi (strain GB-M1) (Microsporidian parasite): NDK1 (Q8SRM7)
- Enterobacter sp. (strain 638): ndk (A4WD96; by sequence model)
- Eremothecium gossypii (strain ATCC 10895 / CBS 109.51 / FGSC 9923 / NRRL Y-1056) (Yeast) (Ashbya gossypii): NDK1 (Q75DD1)
- Erwinia tasmaniensis (strain DSM 17950 / CFBP 7177 / CIP 109463 / NCPPB 4357 / Et1/99): ndk (B2VE97; by sequence model)
- Erythrobacter litoralis (strain HTCC2594): ndk (Q2N8X7; by sequence model)
- Escherichia coli (strain 55989 / EAEC): ndk (B7LDB0; by sequence model)
- Escherichia coli (strain ATCC 8739 / DSM 1576 / NBRC 3972 / NCIMB 8545 / WDCM 00012 / Crooks): ndk (B1IWE3; by sequence model)
- Escherichia coli (strain K12 / DH10B): ndk (B1XAZ3; by sequence model)
- Escherichia coli (strain K12 / MC4100 / BW2952): ndk (C4ZX93; by sequence model)
- Escherichia coli (strain SE11): ndk (B6I590; by sequence model)
- Escherichia coli (strain SMS-3-5 / SECEC): ndk (B1LNH3; by sequence model)
- Escherichia coli (strain UTI89 / UPEC): ndk (Q1R8L4; by sequence model)
- Escherichia coli O127:H6 (strain E2348/69 / EPEC): ndk (B7UGW4; by sequence model)
- Escherichia coli O139:H28 (strain E24377A / ETEC): ndk (A7ZPW1; by sequence model)
- Escherichia coli O157:H7: ndk (P0A764; by sequence model)
- Escherichia coli O157:H7 (strain EC4115 / EHEC): ndk (B5Z0Y7; by sequence model)
- Escherichia coli O17:K52:H18 (strain UMN026 / ExPEC): ndk (B7N6A6; by sequence model)
- Escherichia coli O1:K1 / APEC: ndk (A1AE56; by sequence model)
- Escherichia coli O45:K1 (strain S88 / ExPEC): ndk (B7MI03; by sequence model)
- Escherichia coli O6:H1 (strain CFT073 / ATCC 700928 / UPEC): ndk (Q8FF53; by sequence model)
- Escherichia coli O6:K15:H31 (strain 536 / UPEC): ndk (Q0TEW7; by sequence model)
- Escherichia coli O7:K1 (strain IAI39 / ExPEC): ndk (B7NRG8; by sequence model)
- Escherichia coli O8 (strain IAI1): ndk (B7M7M2; by sequence model)
- Escherichia coli O81 (strain ED1a): ndk (B7MYF2; by sequence model)
- Escherichia coli O9:H4 (strain HS): ndk (A8A324; by sequence model)
- Escherichia fergusonii (strain ATCC 35469 / DSM 13698 / CCUG 18766 / IAM 14443 / JCM 21226 / LMG 7866 / NBRC 102419 / NCTC 12128 / CDC 0568-73): ndk (B7LKC0; by sequence model)
- Exiguobacterium artemiae (strain DSM 17290 / CCUG 55495 / CIP 109462 / JCM 13490 / 255-15) (Exiguobacterium sibiricum): ndk (B1YI22; by sequence model)
- Exiguobacterium sp. (strain ATCC BAA-1283 / AT1b): ndk (C4L6N1; by sequence model)
- Fervidobacterium nodosum (strain ATCC 35602 / DSM 5306 / Rt17-B1): ndk (A7HJ26; by sequence model)
- Flaveria bidentis (Coastal plain yellowtops) (Ethulia bidentis): (P47919); (P47920)
- Flavobacterium johnsoniae (strain ATCC 17061 / DSM 2064 / JCM 8514 / BCRC 14874 / CCUG 350202 / NBRC 14942 / NCIMB 11054 / UW101) (Cytophaga johnsonae): ndk (A5F9Z6; by sequence model)
- Flavobacterium psychrophilum (strain ATCC 49511 / DSM 21280 / CIP 103535 / JIP02/86): ndk (A6GZG2; by sequence model)
- Francisella philomiragia subsp. philomiragia (strain ATCC 25017 / CCUG 19701 / FSC 153 / O#319-036): ndk (B0U0L6; by sequence model)
- Francisella tularensis subsp. holarctica (strain FTNF002-00 / FTA): ndk (A7ND07; by sequence model)
- Francisella tularensis subsp. holarctica (strain LVS): ndk (Q2A2S1; by sequence model)
- Francisella tularensis subsp. holarctica (strain OSU18): ndk (Q0BLA4; by sequence model)
- Francisella tularensis subsp. mediasiatica (strain FSC147): ndk (B2SFK0; by sequence model)
- Francisella tularensis subsp. novicida (strain ATCC 15482 / CCUG 33449 / U112): ndk (A0Q4L4; by sequence model)
- Francisella tularensis subsp. tularensis (strain FSC 198): ndk (Q14J74; by sequence model)
- Francisella tularensis subsp. tularensis (strain SCHU S4 / Schu 4): ndk (Q5NHS2; by sequence model)
- Francisella tularensis subsp. tularensis (strain WY96-3418): ndk (A4IZP2; by sequence model)
- Frankia alni (strain DSM 45986 / CECT 9034 / ACN14a): ndk (Q0RPG8; by sequence model)
- Frankia casuarinae (strain DSM 45818 / CECT 9043 / HFP020203 / CcI3): ndk (Q2JDQ4; by sequence model)
- Gallus gallus (Chicken): (O57535); AK1 (P05081; by similarity); CMPK (Q5ZKE7; by sequence model)
- Geobacillus kaustophilus (strain HTA426): ndk (Q5KXU2; by sequence model)
- Geobacter metallireducens (strain ATCC 53774 / DSM 7210 / GS-15): ndk (Q39S70; by sequence model)
- Geobacter sp. (strain M21): ndk (C6E0H6; by sequence model)
- Geobacter sulfurreducens (strain ATCC 51573 / DSM 12127 / PCA): ndk (Q74E54; by sequence model)
- Geotalea daltonii (strain DSM 22248 / JCM 15807 / FRC-32) (Geobacter daltonii): ndk (B9M699; by sequence model)
- Geotalea uraniireducens (strain Rf4) (Geobacter uraniireducens): ndk (A5GEC1; by sequence model)
- Ginglymostoma cirratum (Nurse shark) (Squalus cirratus): (P27950)
- Glaesserella parasuis serovar 5 (strain SH0165) (Haemophilus parasuis): ndk (B8F3E4; by sequence model)
- Gloeobacter violaceus (strain ATCC 29082 / PCC 7421): ndk (Q7NMQ5; by sequence model)
- Gluconacetobacter diazotrophicus (strain ATCC 49037 / DSM 5601 / CCUG 37298 / CIP 103539 / LMG 7603 / PAl5): ndk (A9HJV3; by sequence model)
- Gluconobacter oxydans (strain 621H) (Gluconobacter suboxydans): ndk (Q5FPN1; by sequence model)
- Glycine max (Soybean) (Glycine hispida): (Q39839)
- Granulibacter bethesdensis (strain ATCC BAA-1260 / CGDNIH1): ndk (Q0BQG5; by sequence model)
- Haemophilus ducreyi (strain 35000HP / ATCC 700724): ndk (Q7VMD0; by sequence model)
- Haemophilus influenzae (strain 86-028NP): ndk (Q4QM32; by sequence model)
- Haemophilus influenzae (strain ATCC 51907 / DSM 11121 / KW20 / Rd): ndk (P43802; by sequence model)
- Haemophilus influenzae (strain PittEE): ndk (A5UDJ8; by sequence model)
- Haemophilus influenzae (strain PittGG): ndk (A5UI22; by sequence model)
- Hahella chejuensis (strain KCTC 2396): ndk (Q2SDW0; by sequence model)
- Halalkalibacterium halodurans (strain ATCC BAA-125 / DSM 18197 / FERM 7344 / JCM 9153 / C-125) (Bacillus halodurans): ndk (Q9KCB9; by sequence model)
- Haloarcula marismortui (strain ATCC 43049 / DSM 3752 / JCM 8966 / VKM B-1809) (Halobacterium marismortui): ndk (Q5V5M1; by sequence model)
- Halobacterium salinarum (strain ATCC 29341 / DSM 671 / R1): ndk (B0R502; by sequence model)
- Halobacterium salinarum (strain ATCC 700922 / JCM 11081 / NRC-1) (Halobacterium halobium): ndk (P61136; by sequence model)
- Haloquadratum walsbyi (strain DSM 16790 / HBSQ001): ndk (Q18GB1; by sequence model)
- Halorhodospira halophila (strain DSM 244 / SL1) (Ectothiorhodospira halophila (strain DSM 244 / SL1)): ndk (A1WXZ4; by sequence model)
- Halorubrum lacusprofundi (strain ATCC 49239 / DSM 5036 / JCM 8891 / ACAM 34): ndk (B9LPY5; by sequence model)
- Hamiltonella defensa subsp. Acyrthosiphon pisum (strain 5AT): ndk (C4K4I4; by sequence model)
- Helianthus annuus (Common sunflower): (Q96559)
- Helicobacter acinonychis (strain Sheeba): ndk (Q17YQ6; by sequence model)
- Helicobacter hepaticus (strain ATCC 51449 / 3B1): ndk (Q7VIC9; by sequence model)
- Helicobacter pylori (strain ATCC 700392 / 26695) (Campylobacter pylori): ndk (P56075; by sequence model)
- Helicobacter pylori (strain DSM 105292 / G27): ndk (B5Z9W9; by sequence model)
- Helicobacter pylori (strain HPAG1): ndk (Q1CUW3; by sequence model)
- Helicobacter pylori (strain J99 / ATCC 700824) (Campylobacter pylori J99): ndk (Q9ZMN4; by sequence model)
- Helicobacter pylori (strain P12): ndk (B6JKD1; by sequence model)
- Helicobacter pylori (strain Shi470): ndk (B2US28; by sequence model)
- Heliobacterium modesticaldum (strain ATCC 51547 / Ice1): ndk (B0TBN6; by sequence model)
- Herminiimonas arsenicoxydans: ndk (A4G4J8; by sequence model)
- Herpetosiphon aurantiacus (strain ATCC 23779 / DSM 785 / 114-95): ndk (A9AXD6; by sequence model)
- Histophilus somni (strain 129Pt) (Haemophilus somnus): ndk (Q0I2G6; by sequence model)
- Histophilus somni (strain 2336) (Haemophilus somnus): ndk (B0USF1; by sequence model)
- Hydrogenovibrio crunogenus (strain DSM 25203 / XCL-2) (Thiomicrospira crunogena): ndk (Q31I08; by sequence model)
- Hyperthermus butylicus (strain DSM 5456 / JCM 9403 / PLM1-5): ndk (A2BK98; by sequence model)
- Hyphomonas neptunium (strain ATCC 15444): ndk (Q0BZX9; by sequence model)
- Idiomarina loihiensis (strain ATCC BAA-735 / DSM 15497 / L2-TR): ndk (Q5QYB9; by sequence model)
- Ignicoccus hospitalis (strain KIN4/I / DSM 18386 / JCM 14125): ndk (A8AAF5; by sequence model)
- Jannaschia sp. (strain CCS1): ndk (Q28RC3; by sequence model)
- Janthinobacterium sp. (strain Marseille) (Minibacterium massiliensis): ndk (A6SZX4; by sequence model)
- Klebsiella pneumoniae subsp. pneumoniae (strain ATCC 700721 / MGH 78578): ndk (A6TCD7; by sequence model)
- Klebsiella variicola (strain 342) (Klebsiella pneumoniae): ndk (B5XNL1; by sequence model)
- Koribacter versatilis (strain Ellin345): ndk (Q1IJS7; by sequence model)
- Kosmotoga olearia (strain ATCC BAA-1733 / DSM 21960 / TBF 19.5.1): ndk (C5CGM3; by sequence model)
- Laribacter hongkongensis (strain HLHK9): ndk (C1DD40; by sequence model)
- Lawsonia intracellularis (strain PHE/MN1-00): ndk (Q1MPA2; by sequence model)
- Legionella pneumophila (strain Corby): ndk (A5IC43; by sequence model)
- Legionella pneumophila (strain Lens): ndk (Q5WWH5; by sequence model)
- Legionella pneumophila (strain Paris): ndk (Q5X515; by sequence model)
- Legionella pneumophila subsp. pneumophila (strain Philadelphia 1 / ATCC 33152 / DSM 7513): ndk (Q5ZV92; by sequence model)
- Leptospira biflexa serovar Patoc (strain Patoc 1 / ATCC 23582 / Paris): ndk (B0SJT4; by sequence model)
- Leptospira biflexa serovar Patoc (strain Patoc 1 / Ames): ndk (B0S9J3; by sequence model)
- Leptospira borgpetersenii serovar Hardjo-bovis (strain JB197): ndk (Q04P86; by sequence model)
- Leptospira borgpetersenii serovar Hardjo-bovis (strain L550): ndk (Q056E8; by sequence model)
- Leptospira interrogans serogroup Icterohaemorrhagiae serovar Lai (strain 56601): ndk (Q8EYP5; by sequence model)
- Leptospira interrogans serogroup Icterohaemorrhagiae serovar copenhageni (strain Fiocruz L1-130): ndk (Q72M65; by sequence model)
- Leptothrix cholodnii (strain ATCC 51168 / LMG 8142 / SP-6) (Leptothrix discophora (strain SP-6)): ndk (B1XXL7; by sequence model)
- Listeria innocua serovar 6a (strain ATCC BAA-680 / CLIP 11262): ndk (Q92A79; by sequence model)
- Listeria monocytogenes serotype 4a (strain HCC23): ndk (B8DBZ7; by sequence model)
- Listeria monocytogenes serotype 4b (strain CLIP80459): ndk (C1KWM9; by sequence model)
- Listeria monocytogenes serotype 4b (strain F2365): ndk (Q71Y86; by sequence model)
- Listeria monocytogenes serovar 1/2a (strain ATCC BAA-679 / EGD-e): ndk (Q8Y5X4; by sequence model)
- Listeria welshimeri serovar 6b (strain ATCC 35897 / DSM 20650 / CCUG 15529 / CIP 8149 / NCTC 11857 / SLCC 5334 / V8): ndk (A0AK41; by sequence model)
- Macaca fascicularis (Crab-eating macaque) (Cynomolgus monkey): AK8 (Q4R3W4; by similarity); AK7 (Q95JP6; by similarity)
- Macrococcoides caseolyticum (strain JCSC5402) (Macrococcus caseolyticus): ndk (B9E6K9; by sequence model)
- Macruronus magellanicus (Patagonian grenadier) (Macruronus novaezelandiae magellanicus): nme2 (P85292; physiological direction left-to-right; by similarity)
- Macruronus novaezelandiae (Blue grenadier) (Macruronus novaezelandiae novaezelandiae): nme2 (P85291; physiological direction left-to-right; by similarity)
- Mannheimia succiniciproducens (strain KCTC 0769BP / MBEL55E): ndk (Q65UT5; by sequence model)
- Maricaulis maris (strain MCS10) (Caulobacter maris): ndk (Q0AQB0; by sequence model)
- Marinobacter nauticus (strain ATCC 700491 / DSM 11845 / VT8) (Marinobacter aquaeolei): ndk (A1TZP6; by sequence model)
- Marinomonas sp. (strain MWYL1): ndk (A6VV02; by sequence model)
- Merluccius australis australis (Austral hake): nme2 (P85288; physiological direction left-to-right; by similarity)
- Merluccius bilinearis (Silver hake): nme2 (P85290; physiological direction left-to-right; by similarity)
- Merluccius capensis (Shallow-water Cape hake) (Gadus merluccius): nme2 (P85281; physiological direction left-to-right; by similarity)
- Merluccius gayi (South Pacific hake) (Merluccius gayi peruanus): nme2 (P85286; physiological direction left-to-right; by similarity)
- Merluccius hubbsi (Argentine hake) (Merluccius gayi hubbsi): nme2 (P85285; physiological direction left-to-right; by similarity)
- Merluccius merluccius (European hake): nme2 (P85280; physiological direction left-to-right; by similarity)
- Merluccius paradoxus (Deep-water Cape hake) (Merluccius capensis paradoxus): nme2 (P85284; physiological direction left-to-right; by similarity)

Enzyme classification: EC 2.7.4.6, nucleoside-diphosphate kinase
Cross-references: EcoCyc NUCLEOSIDE-DIP-KIN-RXN; MetaCyc NUCLEOSIDE-DIP-KIN-RXN
Rhea entry RHEA:44640. (part 1 of 2)
